SERPINA4
Organism: Homo sapiens
Identifier: P29622
Protein name: Kallistatin

Regulation collected from pathway and interaction resources:
Binding partners, no direction known: CTSD [HINT, HPRD; PMID 11258665, 11341921]; KLK1 [HPRD, SPIKE; PMID 10862973, 11016932, 16189514]; KLK2 [HPRD, SPIKE; PMID 10991942, 16189514]

Intercellular roles and location: ecm, ecm regulator, extracellular, intracellular, secreted, transmembrane